Pathway figure: Biosynthesis pathway of phenylpropanoid in P
Paper: Characterization and Analysis of the Full-Length Transcriptomes of Multiple Organs in Pseudotaxus chienii (W.C.Cheng) W.C.Cheng. Li Liu, et al. Int J Mol Sci. 2020 Jun;21(12):4305. PMC7352595, F9
Possible Homo sapiens genes, matched automatically to the figure's text: COMT, CAD, CCR7

Caption: Biosynthesis pathway of phenylpropanoid in P. chienii and the differentially expressed genes (DEGs) involved in phenylpropanoid biosynthesis in four organs of P. chienii. (a) A simplified diagram of the phenylpropanoid biosynthetic pathway. Numbers in brackets represent DEG numbers; (b) a heatmap of the DEGs involved in phenylpropanoid biosynthesis in four organs. PAL: phenylalanine ammonia-lyase; C4H: trans-cinnamate 4-monooxygenase; 4CL: 4-coumarate CoA ligase; CCR: cinnamoyl-CoA reductase; HCT: shikimate O-hydroxycinnamoyltransferase; C3H: 5-O-(4-coumaroyl)-d-quinate 3′-monooxygenase; CAD: cinnamyl-alcohol dehydrogenase; POD: peroxidase; CSE: caffeoyl shikimate esterase; COMT: caffeic acid 3-O-methyltransferase; CCoAOMT: caffeoyl-CoA O-methyltransferase.
